Pathway: malonyl-CoA biosynthesis
Organism: Ruthia magnifica subsp. Calyptogena magnifica

Class: Lipid metabolism

Sub-pathway: malonyl-CoA from acetyl-CoA
Step 1 of 1: Acetyl-coenzyme A carboxylase carboxyl transferase subunit alpha, gene accA (Rmag_0123), UniProt A1AVG1, EC 2.1.3.15
  N(6)-carboxybiotinyl-L-lysyl-[protein] + acetyl-CoA = N(6)-biotinyl-L-lysyl-[protein] + malonyl-CoA [RHEA:54728]
  Location: Cytoplasm
  Function: Component of the acetyl coenzyme A carboxylase (ACC) complex. First, biotin carboxylase catalyzes the carboxylation of biotin on its carrier protein (BCCP) and then the CO(2) group is transferred by the carboxyltransferase to acetyl-CoA to form malonyl-CoA.
  Evidence for the pathway: by sequence model
